sspD
Bacillus subtilis 168, DBTBS 4.1

Genes
Genes Synonyms Direction Genome position Function COG ID
sspD
- 1413800..1413994

sspD-BAC  

Operon evidence: downstream gene is transcribed in the opposite direction
Reference: Connors MJ, et al. (1986)

Promoters

Binding factor Regulation Location Absolute position Binding seq.(cis-element) Experimental evidence
SigG Promoter -39:+8 1414026..1414072 GCCAGCATAAATAAACCCCGTATATTTCAAACTAAATACGCGTTAAG Nicholson WL, et al. (1989): nuclease protection, RO
SpoVT Positive ND ND ND Bagyan I, et al. (1996): DB

Terminator

Terminator sequence Absolute position Position from stop codon Free energy [kcal/mol] Downstream of
TCTTTATTCGCCGGGGGCACTCGGCGAATCTTCATTTTTAGCTGA
     >>>>>>>>>>    <<<<<<<<<<
1413764..1413787
13..36
-18.3
sspD
